DBI, diazepam binding inhibitor (GABA receptor modulator, acyl-CoA binding protein) (Homo sapiens)
============================================================

Lipid-related gene in the LIPID MAPS Proteome Database (LMP001890). Gene ID 1622. UniProt P07108, B8ZWD1, B8ZWD8.

Synonyms: ACBD1; ACBP; CCK-RP; EP
Map Location: 2q12-q21
Summary: This gene encodes diazepam binding inhibitor, a protein that is regulated by hormones and is involved in lipid metabolism and the displacement of beta-carbolines and benzodiazepines, which modulate signal transduction at type A gamma-aminobutyric acid receptors located in brain synapses. The protein is conserved from yeast to mammals, with the most highly conserved domain consisting of seven contiguous residues that constitute the hydrophobic binding site for medium- and long-chain acyl-Coenzyme A esters. Diazepam binding inhibitor is also known to mediate the feedback regulation of pancreatic secretion and the postprandial release of cholecystokinin, in addition to its role as a mediator in corticotropin-dependent adrenal steroidogenesis. Three pseudogenes located on chromosomes 6, 8 and 16 have been identified. Multiple transcript variants encoding different isoforms have been described for this gene. [provided by RefSeq, Jul 2008]
Function: Binds medium- and long-chain acyl-CoA esters with very high affinity and may function as an intracellular carrier of acyl-CoA esters. It is also able to displace diazepam from the benzodiazepine (BZD) recognition site located on the GABA type A receptor. It is therefore possible that this protein also acts as a neuropeptide to modulate the action of the GABA receptor.
Similarity: Belongs to the ACBP family.
Similarity: Contains 1 ACB (acyl-CoA-binding) domain.
Subcellular Location: Endoplasmic reticulum. Golgi apparatus. Note=Golgi localization is dependent on ligand binding.
Subunit: Monomer.
Tissue Specificity: Isoform 1 is ubiquitous, with a moderate expression level. Isoform 2 is ubiquitous with high level in liver and adipose tissue. Isoform 3 is ubiquitous with strong expression in adipose tissue and heart. {ECO
KEGG pathways: PPAR signaling pathway
GO function: benzodiazepine receptor binding (TAS); lipid binding (IEA); long-chain fatty acyl-CoA binding (IDA); protein dimerization activity (IDA)
GO process: hair follicle development (IEA); phosphatidylcholine acyl-chain remodeling (IDA); transport (IEA); triglyceride metabolic process (IEA)
GO component: endoplasmic reticulum (IEA); extracellular vesicular exosome (IDA); Golgi apparatus (IDA); mitochondrion (IEA); perinuclear endoplasmic reticulum (IDA)
Domains: Acyl-CoA-binding protein, ACBP; Acyl-CoA-binding protein, ACBP, conserved site; FERM/acyl-CoA-binding protein, 3-helical bundle